Disease mechanisms in C3 glomerulopathy, based on genetic defects identified in family studies
Complement-mediated renal diseases after kidney transplantation - current diagnostic and therapeutic options in de novo and recurrent diseases. Fedaey Abbas, et al. World J Transplant. 2018 Oct 22;8(6):203-219. PMC6201327, F3

Disease mechanisms in C3 glomerulopathy, based on genetic defects identified in family studies. A: Physiological regulation of C3 activation to C3b via the alternative pathway is mediated by complement factor H (CFH) (Cfh). Competitive inhibition of CFH by CFHR proteins is termed CFH deregulation; B: Homozygous deficiency or dysfunction of CFH results in excessive C3 activation; C: Hyper-functional C3 produces excessive C3 activation despite normal CFH activity; D: Abnormal CFHR proteins enhance CFH deregulation, leading to excessive C3 activation. Adapted from Barbour et al[].

Automatic matches of the figure's words to Homo sapiens gene names (unchecked): CFH, C3, CP, ERVK-3
